A lipid-related gene of Arabidopsis thaliana (LIPID MAPS Proteome Database).

EC Number: 1.1.1.170
Summary: Encodes an enzyme with 3β-hydroxysteroid dehydrogenase/C4-decarboxylase activity in vitro. The activity of the enzyme was determined using microsomal extracts of yeast overexpressing the Arabidopsis gene. Cytosolic fractions failed to be associated to the activity, leading to the speculation that the enzyme is membrane-bound.
Catalytic Activity: A 3-beta-hydroxysteroid-4-alpha-carboxylate + NAD(P)(+) = a 3-oxosteroid + CO(2) + NAD(P)H.
Pathway: Steroid biosynthesis; zymosterol biosynthesis; zymosterol from lanosterol: step 4/6.
Similarity: Belongs to the 3-beta-HSD family. {ECO:0000305}.
Similarity: Contains 1 reticulon domain. {ECO:0000255 PROSITE- ProRule:PRU00170}.
Subcellular Location: Endoplasmic reticulum membrane {ECO:0000250}; Multi-pass membrane protein {ECO:0000250}.
KEGG pathways: Metabolic pathways; Steroid biosynthesis
Reactome pathways: Androgen biosynthesis; Glucocorticoid biosynthesis
GO function: 3-beta-hydroxy-delta5-steroid dehydrogenase activity (IEA); sterol-4-alpha-carboxylate 3-dehydrogenase (decarboxylating) activity (IDA)
GO process: sterol biosynthetic process (IEA)
GO component: endoplasmic reticulum (IEA); integral component of membrane (IEA); membrane (IDA)
Domains: 3-beta hydroxysteroid dehydrogenase/isomerase; NAD(P)-binding domain

This is 3BETAHSD/D1, 3beta-hydroxysteroid-dehydrogenase/decarboxylase isoform 1 (Arabidopsis thaliana).